Establishing NMN+ Biosynthetic Routes in Escherichia coli. NMN+ is produced in a small amount through the DNA ligase reaction in the E
Metabolic engineering of Escherichia coli for optimized biosynthesis of nicotinamide mononucleotide, a noncanonical redox cofactor. William B. Black, et al. Microb Cell Fact. 2020;19:150. PMC7384224, F1

Establishing NMN+ Biosynthetic Routes in Escherichia coli. NMN+ is produced in a small amount through the DNA ligase reaction in the E. coli cell. Heterologous enzymes, shown in green, can introduce new routes to generate NMN+. E. coli endogenous genes and transport processes are shown in blue. Pathway 1 introduces an NMN+ synthase from Francisella tularensis to produce NMN+ from NaMN+. Pathway 2, NR salvage, produces NAD+ from NR. Pathway 3, NA salvage, produces NMN+ from NA. The NMN+ transporter PnuC* from Salmonella enterica, shown in orange, enabled transport of NMN+ into the cell. The endogenous pncC, was targeted for gene disruption to prevent NMN+ degradation. In the presence of NAD+, NadR inhibits transcription of the genes involved in de novo NAD+ biosynthesis, nicotinate salvage, and E. coli pnuC. NaMN+, nicotinic acid mononucleotide; NaAD+, nicotinic adenine dinucleotide; NAD+, nicotinamide adenine dinucleotide; NMN+, nicotinamide mononucleotide; NR, nicotinamide riboside; NadD, NaMN adenylyltransferase; NadR, NMN adenylyltransferase; NadE, NAD synthase; Ft NadE*, NMN synthase from Francisella tularensis; PncC, NMN amidohydrolase; NadV, nicotinamide phosphoribosyltransferase; Pnuc, nicotinamide riboside transporter; Pnuc*, a mutant PnuC enabling direct transport of NMN+ across the cell membrane
